EC 1.5.1.56: 3,17-didehydrostemmadenine reductase

Reaction catalysed:
- 17-dehydrostemmadenine + NADP(+) = 3,17-didehydrostemmadenine + NADPH
Comments:
- The enzyme, characterized from the plant Catharanthus roseus (Madagascar periwinkle), participates in a biosynthetic pathway that leads to production of the bisindole alkaloid compounds vinblastine and vincristine, which are used as anticancer drugs.
- Both the substrate and the product of the enzyme are unstable.
Class: Oxidoreductases (EC 1.-.-.-) > Acting on the CH-NH group of donors (EC 1.5.-.-) > With NAD(+) or NADP(+) as acceptor (EC 1.5.1.-)
Rhea reactions: 17-dehydrostemmadenine + NADP(+) = 3,17-didehydrostemmadenine + NADPH (RHEA:58560)
Cofactors recorded on its proteins: Zn(2+) (1)
Pathways recorded on its proteins:
- Alkaloid biosynthesis (1)

Swiss-Prot proteins (1 in 1 organisms):
- Catharanthus roseus (Madagascar periwinkle) (Vinca rosea): Redox1 (A0A2P1GIW4)
